Enzyme: CDK2 (part 2 of 2)
Organism: Homo sapiens
Modification: phosphorylation
Protein name: Cyclin-dependent kinase 2

Substrates and sites (the sources may list a subunit or partner of the modifying enzyme):
MYC: Ser62 [KEA, REACH, RLIMS-P, Sparser, dbPTM; PMID 17570479, 20445224, 20807678, 22348395, 29896817, 31431461, 33260316, 33356836, 35039060, 15103331, 17081983, 17558397, 18669648, 19966300, 20713526, 8386367]
MYOD1: Ser200 [HPRD, KEA, REACH, RLIMS-P, SIGNOR, Sparser; PMID 10082583, 10942602, 17570479, 9710583, 10764802, 21902831, 22179841, 25552934, 25751651, 26825227, 33117811]; Ser201 [phosphoELM]
NBN: Ser432 [PhosphoSite, REACH, RLIMS-P, SIGNOR, Sparser; PMID 22927831, 28216226]
NCAPH: Thr49 [HPRD, PhosphoSite, phosphoELM]
NCL: Ser67 [HPRD, PhosphoSite, phosphoELM]; Thr76 [HPRD, PhosphoSite, phosphoELM]; Thr121 [HPRD, PhosphoSite, phosphoELM]
NCOA1: Ser22 [PhosphoSite]; Ser325 [PhosphoSite]; Ser395 [PhosphoSite]; Ser488 [PhosphoSite]; Ser569 [KEA, PhosphoSite; PMID 17570479]; Thr789 [PhosphoSite]; Thr979 [PhosphoSite]; Ser997 [PhosphoSite]; Ser1006 [PhosphoSite]; Thr1026 [PhosphoSite]; Ser1033 [PhosphoSite]; Thr1179 [KEA, PhosphoSite; PMID 17570479]; Ser1185 [PhosphoSite]; Ser1250 [PhosphoSite]; Thr1271 [PhosphoSite]; Ser1279 [PhosphoSite]; Thr1426 [PhosphoSite]
NDE1: Thr228 [HPRD, PhosphoSite, phosphoELM]
NELFA: Thr157 [PhosphoSite]
NES: Thr315 [HPRD, PhosphoSite, phosphoELM]; Thr1299 [HPRD, phosphoELM]
NFYA: Ser291 [HPRD, KEA; PMID 12857729]; Ser297 [HPRD, KEA; PMID 12857729, 18669648, 20068231]; Ser320 [HPRD, KEA, PhosphoSite, SIGNOR; PMID 12857729]; Ser326 [HPRD, KEA, PhosphoSite, SIGNOR, phosphoELM; PMID 12857729, 18669648, 20068231]
NOB1: Thr121 [PhosphoSite]
NOSIP: Ser166 [PhosphoSite]; Thr168 [HPRD, PhosphoSite, phosphoELM]
NPAT: Ser775 [HPRD, PhosphoSite, dbPTM; PMID 10995387]; Ser779 [HPRD, PhosphoSite, dbPTM; PMID 10995387]; Ser1100 [PhosphoSite, dbPTM; PMID 10995387]; Thr1270 [PhosphoSite, SIGNOR, dbPTM; PMID 10995387]; Thr1350 [PhosphoSite, SIGNOR, dbPTM; PMID 10995387]
NPM1: Ser70 [HPRD, PhosphoSite, SIGNOR, phosphoELM; PMID 19933706]; Ser125 [dbPTM; PMID 16565220, 17287340, 18220336, 18318008, 18669648, 18691976, 19007248, 19367720, 19369195, 19413330, 19690332]; Thr199 [HPRD, KEA, PhosphoSite, REACH, SIGNOR, Sparser, phosphoELM; PMID 11278991, 17287340, 17924679, 18212344, 19651622, 20068231, 15190079, 16083285, 17081983, 81161106, 19561638, 19933848, 21272329, 22285574, 23627734, 24282525, 24282781, 24290756, 25531824, 25590559, 25918010, 25922180, 26123729, 27553022, 27998958, 30478982, 34201061]; Thr234 [HPRD, KEA, PhosphoSite, SIGNOR, phosphoELM; PMID 12058066, 11278991, 14670079]
NR1I2: Ser114 [PhosphoSite]; Thr133 [PhosphoSite]; Thr135 [PhosphoSite]; Ser153 [PhosphoSite]; Ser167 [PhosphoSite]; Thr172 [PhosphoSite]; Thr174 [PhosphoSite]; Ser200 [PhosphoSite]; Ser206 [PhosphoSite]; Ser239 [PhosphoSite]; Ser350 [PhosphoSite, REACH, RLIMS-P, SIGNOR, Sparser; PMID 22829544, 24184507, 26877237, 31611795, 35053380]; Ser389 [PhosphoSite]
NR3C1: Ser203 [SIGNOR; PMID 9199329]; Ser211 [REACH, SIGNOR; PMID 16002560, 9199329]
NRF1: Ser102 [PhosphoSite]; Ser136 [PhosphoSite, Sparser; PMID 31350280]
NUCKS1: Ser181 [HPRD, PhosphoSite, phosphoELM]
NUDC: Ser136 [HPRD, PhosphoSite]; Ser139 [HPRD, PhosphoSite, phosphoELM]
NUFIP2: Thr219 [HPRD, PhosphoSite, phosphoELM]; Thr220 [HPRD, PhosphoSite, phosphoELM]
NUMA1: Thr1776 [HPRD, PhosphoSite, phosphoELM]
NUP107: Ser10 [HPRD, PhosphoSite, phosphoELM]; Ser11 [HPRD, PhosphoSite, phosphoELM]
NUP133: Ser27 [HPRD, PhosphoSite, phosphoELM]; Thr28 [HPRD, PhosphoSite, phosphoELM]; Ser50 [HPRD, PhosphoSite, phosphoELM]
NUP153: Ser386 [PhosphoSite]; Thr388 [HPRD, PhosphoSite, phosphoELM]
NUP98: Ser595 [HPRD, PhosphoSite, phosphoELM]; Ser612 [PhosphoSite]
ORC1: Ser258 [HPRD, KEA, PhosphoSite, phosphoELM; PMID 11931757, 20068231]; Ser273 [HPRD, KEA, PhosphoSite, phosphoELM; PMID 11931757, 19413330, 20068231, 17570479]; Thr375 [HPRD, KEA, PhosphoSite, phosphoELM; PMID 11931757, 17570479]
ORC2: Thr116 [HPRD, PhosphoSite, SIGNOR, phosphoELM; PMID 11931757]; Thr226 [HPRD, PhosphoSite, SIGNOR; PMID 11931757, 22334659]
PA2G4: Ser34 [PhosphoSite]
PABIR1: Ser143 [HPRD, PhosphoSite, phosphoELM]
PAICS: Ser27 [HPRD, PhosphoSite, phosphoELM]
PAK1: Thr212 [HPRD, PhosphoSite, phosphoELM]
PARP10: Thr101 [PhosphoSite, SIGNOR; PMID 16455663]
PBRM1: Ser25 [HPRD, PhosphoSite, phosphoELM]; Ser27 [PhosphoSite]; Thr28 [HPRD, PhosphoSite, phosphoELM]; Ser32 [PhosphoSite]
PDS5B: Ser1369 [HPRD, PhosphoSite]; Thr1370 [HPRD, PhosphoSite, phosphoELM]
PELP1: Ser477 [HPRD, PhosphoSite, phosphoELM]; Ser991 [PhosphoSite, SIGNOR; PMID 20807815]
PGR: Ser20 [SIGNOR; PMID 11110801]; Ser25 [RLIMS-P, SIGNOR, Sparser; PMID 11110801, 24333793]; Ser162 [BEL-Large-Corpus, HPRD, KEA, PhosphoSite, phosphoELM; PMID 11110801, 18088087, 9171245, 15212693]; Ser190 [BEL-Large-Corpus, KEA, PhosphoSite, phosphoELM; PMID 11110801, 9171245, 15212693]; Ser213 [KEA, PhosphoSite, RLIMS-P, SIGNOR, phosphoELM; PMID 11110801]; Ser294 [PhosphoSite, SIGNOR, Sparser, phosphoELM; PMID 10655479, 22697792]; Ser400 [KEA, PhosphoSite, REACH, Sparser, dbPTM, phosphoELM; PMID 11110801, 9171245, 19118566, 19904813, 20116396, 21945472, 22809143, 24291072, 25252652, 27717886, 15572662, 18202149]; Thr430 [SIGNOR; PMID 11110801]; Ser554 [SIGNOR; PMID 11110801]; Ser676 [KEA, PhosphoSite, SIGNOR, phosphoELM; PMID 11110801]
PHF6: Ser154 [HPRD, PhosphoSite, phosphoELM]; Ser155 [HPRD, PhosphoSite, phosphoELM]
PHF8: Ser880 [PhosphoSite]
PML: Ser518 [PhosphoSite, REACH; PMID 23526763]
POLH: Ser687 [PhosphoSite]
POLL: Ser167 [PhosphoSite]; Ser177 [PhosphoSite]; Ser230 [PhosphoSite]; Thr553 [PhosphoSite, SIGNOR; PMID 18688254]
POLM: Ser12 [SIGNOR; PMID 23933132]; Thr21 [SIGNOR; PMID 23933132]; Ser372 [PhosphoSite, SIGNOR; PMID 23933132]
POLR2A: Ser1882 [HPRD, PhosphoSite]; Thr1884 [HPRD, PhosphoSite]; Thr1885 [HPRD, PhosphoSite, phosphoELM]; Thr1915 [HPRD, PhosphoSite, phosphoELM]; Ser1917 [HPRD, PhosphoSite, phosphoELM]
POU2F1: Ser292 [HPRD, PhosphoSite, phosphoELM]; Thr293 [HPRD, PhosphoSite, phosphoELM]
POU5F1: Ser12 [SIGNOR; PMID 31306665]
PPP1CA: Thr320 [BEL-Large-Corpus, KEA, PhosphoSite, RLIMS-P, SIGNOR, Sparser; PMID 10880350, 12202491, 17570479, 18088087, 9122166, 97225924, 14715909, 15212693, 16550609, 30661852]; Thr331 [HPRD, PhosphoSite, phosphoELM]
PPP1R12C: Ser509 [PhosphoSite]
PPP1R1B: Thr75 [HPRD, PhosphoSite, phosphoELM]
PPP1R35: Ser45 [HPRD, PhosphoSite, phosphoELM]; Ser47 [HPRD, PhosphoSite, phosphoELM]; Ser52 [HPRD, PhosphoSite, phosphoELM]
PRC1: Thr470 [HPRD, KEA, PhosphoSite, SIGNOR; PMID 20068230, 9885575]; Thr481 [HPRD, KEA, PhosphoSite, SIGNOR, phosphoELM; PMID 18212344, 18691976, 9885575]
PRDX1: Thr90 [SIGNOR; PMID 11986303]
PRKAR1A: Ser83 [HPRD, KEA, PhosphoSite, SIGNOR, phosphoELM; PMID 16582606, 17287340, 18212344, 18452278, 18669648, 18691976, 18707149, 18767875, 19007248, 19413330, 19415658, 19562805, 19651622, 19664994, 20058876, 20068231, 20166139, 15572359, 17081983]; Thr209 [HPRD, KEA; PMID 16582606]
PRPF3: Thr167 [HPRD, PhosphoSite, phosphoELM]
PRPF31: Ser445 [HPRD, PhosphoSite, phosphoELM]; Ser446 [HPRD, PhosphoSite, phosphoELM]; Ser450 [HPRD, PhosphoSite, phosphoELM]; Ser451 [HPRD, PhosphoSite, phosphoELM]; Thr455 [HPRD, PhosphoSite, phosphoELM]
PRRC2A: Thr1353 [HPRD, PhosphoSite]
PSEN1: Thr354 [HPRD, KEA, PhosphoSite, phosphoELM; PMID 17570479]
PTHLH: Thr108 [HPRD, KEA, PhosphoSite, phosphoELM; PMID 10373465]; Thr121 [PhosphoSite, SIGNOR; PMID 10373465]
PTPN1: Ser386 [HPRD, PhosphoSite, phosphoELM]
PTPN12: Ser19 [PhosphoSite, SIGNOR; PMID 28842430]
PTPN2: Ser304 [HPRD, KEA, PhosphoSite, SIGNOR, phosphoELM; PMID 15030318, 18669648, 18767875, 19413330, 19651622, 20068231]
PYCR1: Ser301 [PhosphoSite]; Ser303 [HPRD, PhosphoSite]
PYCR2: Thr301 [PhosphoSite]; Ser303 [HPRD, PhosphoSite, phosphoELM]; Ser304 [HPRD, PhosphoSite, phosphoELM]
QTRT1: Ser139 [PhosphoSite]
RAB4A: Ser204 [HPRD, PhosphoSite, phosphoELM]
RAD18: Ser99 [HPRD, KEA, PhosphoSite, phosphoELM; PMID 17570479]
RAD54L: Thr31 [PhosphoSite]; Ser49 [PhosphoSite, SIGNOR; PMID 29295984]
RAD9A: Ser328 [HPRD, PhosphoSite, SIGNOR, phosphoELM; PMID 23028682]
RALY: Ser135 [HPRD, PhosphoSite, phosphoELM]
RANGAP1: Thr409 [dbPTM; PMID 15037602]
RB1: Ser230 [HPRD, KEA, PhosphoSite; PMID 10207050]; Ser249 [HPRD, KEA, PhosphoSite, phosphoELM; PMID 17570479]; Thr252 [HPRD, KEA, PhosphoSite, phosphoELM; PMID 17570479]; Thr356 [HPRD, PhosphoSite, phosphoELM]; Thr373 [HPRD, KEA, PhosphoSite, phosphoELM; PMID 17570479]; Ser567 [HPRD, KEA, PhosphoSite, REACH, Sparser, dbPTM; PMID 10207050, 11777937, 22263797, 10499802]; Ser608 [HPRD, KEA, PhosphoSite, SIGNOR; PMID 10207050, 20068231]; Ser612 [HPRD, KEA, PhosphoSite, REACH, RLIMS-P, Sparser, phosphoELM; PMID 10207050, 18669648, 20068231, 15941859, 17380128, 19638577, 23437375]; Ser795 [PhosphoSite, REACH, Sparser; PMID 15530855, 18692063, 19262748, 32338437]; Ser807 [HPRD, KEA, PhosphoSite, REACH, phosphoELM; PMID 1756735, 18669648, 19651622, 20058876, 20068231, 16326706, 17570479, 26148348]; Ser811 [HPRD, KEA, PhosphoSite, REACH, phosphoELM; PMID 1756735, 18669648, 19651622, 20068231, 16326706, 17570479, 26148348, 28806746]; Thr821 [HPRD, KEA, PhosphoSite, REACH, RLIMS-P, SIGNOR, Sparser, phosphoELM; PMID 18669648, 19413330, 19651622, 19664994, 20068231, 8626527, 9139732, 9315635, 15941859, 23160093, 26581405, 28806746]; Thr826 [HPRD, PhosphoSite, phosphoELM]
RBBP8: Thr315 [PhosphoSite, REACH, Sparser; PMID 24982848]; Ser327 [REACH, SIGNOR, Sparser; PMID 15485915, 17570479, 18832049, 22743550, 24236237, 27308383]; Thr847 [PhosphoSite, REACH, SIGNOR, Sparser; PMID 19202191, 25956864, 28512351]
RBL1: Thr332 [dbPTM; PMID 11884610, 19690332]; Thr385 [dbPTM; PMID 11884610, 19690332]; Ser615 [KEA, PhosphoSite; PMID 17570479]; Ser640 [HPRD, PhosphoSite, dbPTM, phosphoELM; PMID 11884610]; Ser650 [HPRD, KEA, PhosphoSite, phosphoELM; PMID 17570479]; Ser762 [dbPTM; PMID 11884610, 19690332]; Ser964 [dbPTM; PMID 11884610]; Ser975 [dbPTM; PMID 11884610]; Ser988 [KEA, dbPTM; PMID 17570479, 11884610]; Thr997 [KEA, dbPTM; PMID 17570479, 11884610]; Ser1009 [dbPTM; PMID 11884610]
RBL2: Ser413 [HPRD, KEA, PhosphoSite, SIGNOR, phosphoELM; PMID 11157749]; Thr417 [HPRD, KEA, PhosphoSite, SIGNOR, phosphoELM; PMID 11157749, 17570479]; Ser639 [BEL-Large-Corpus, HPRD, KEA, PhosphoSite, SIGNOR, phosphoELM; PMID 11042701, 11157749, 17570479, 15212693]; Thr642 [HPRD, KEA, PhosphoSite, SIGNOR, phosphoELM; PMID 11157749]; Ser662 [HPRD, KEA, PhosphoSite, SIGNOR, phosphoELM; PMID 11157749, 17570479]; Ser688 [HPRD, KEA, PhosphoSite, SIGNOR, phosphoELM; PMID 11157749]; Thr694 [HPRD, KEA, PhosphoSite, SIGNOR, phosphoELM; PMID 11157749, 17570479]; Ser952 [HPRD, KEA, PhosphoSite, SIGNOR, phosphoELM; PMID 11042701, 11157749, 17570479]; Ser973 [BEL-Large-Corpus, KEA; PMID 11042701, 11157749, 15212693]; Ser982 [BEL-Large-Corpus, KEA; PMID 11042701, 11157749, 15212693]; Ser1044 [HPRD, KEA, PhosphoSite, SIGNOR, phosphoELM; PMID 11157749, 17570479]; Ser1068 [HPRD, KEA, PhosphoSite, SIGNOR, phosphoELM; PMID 11157749]; Ser1080 [HPRD, KEA, PhosphoSite, SIGNOR, phosphoELM; PMID 11157749, 17570479]; Thr1097 [HPRD, KEA, PhosphoSite, SIGNOR, phosphoELM; PMID 11157749, 17570479]; Ser1112 [HPRD, KEA, PhosphoSite, SIGNOR, phosphoELM; PMID 11157749, 17570479, 12006580]
RBM27: Thr796 [PhosphoSite]; Ser798 [PhosphoSite]
RECQL4: Ser89 [PhosphoSite, REACH; PMID 29229926]; Ser251 [PhosphoSite, REACH, SIGNOR; PMID 29229926]
RNF138: Thr27 [SIGNOR; PMID 38309501]
RNF4: Thr26 [PhosphoSite, REACH, RLIMS-P, SIGNOR, Sparser; PMID 25948581]; Thr112 [PhosphoSite, REACH, RLIMS-P, SIGNOR, Sparser; PMID 25948581]
RPA2: Ser23 [KEA, PhosphoSite, REACH; PMID 17570479, 23548139]; Ser29 [PhosphoSite, REACH; PMID 23548139]; Ser33 [PhosphoSite]
RPL11: Thr47 [HPRD, PhosphoSite]
RPL12: Ser38 [HPRD, PhosphoSite, SIGNOR, phosphoELM; PMID 18847512]
RPS27: Ser27 [HPRD, PhosphoSite]
RPS27L: Ser27 [PhosphoSite]
RPS3: Thr236 [HPRD, PhosphoSite, phosphoELM]; Thr237 [HPRD, PhosphoSite, phosphoELM]
RRM1: Ser559 [PhosphoSite, REACH, SIGNOR; PMID 32712628]
RRM2: Ser20 [PhosphoSite]; Thr33 [PhosphoSite]; Ser80 [HPRD, PhosphoSite, phosphoELM]
RRN3: Ser44 [HPRD, PhosphoSite, SIGNOR, phosphoELM; PMID 15004009]
RUNX1: Ser249 [SIGNOR; PMID 16046550]; Ser266 [SIGNOR; PMID 16046550]; Thr273 [SIGNOR; PMID 16046550]; Ser276 [HPRD, PhosphoSite, REACH, SIGNOR; PMID 16046550, 17015473, 25914884]; Ser293 [PhosphoSite]; Thr300 [PhosphoSite]; Ser303 [HPRD, PhosphoSite]
SAMHD1: Thr592 [HPRD, PhosphoSite, REACH, RLIMS-P, Sparser, phosphoELM; PMID 24623419, 26667483, 27815502, 29698322, 30039733, 34238351]
SCML2: Ser267 [PhosphoSite]; Thr305 [PhosphoSite]; Ser511 [HPRD, PhosphoSite, phosphoELM]; Ser590 [PhosphoSite]
SETDB1: Ser1066 [HPRD, PhosphoSite, phosphoELM]
SF3B1: Thr142 [HPRD, PhosphoSite]; Thr211 [HPRD, PhosphoSite, phosphoELM]; Thr244 [BEL-Large-Corpus, HPRD, KEA, PhosphoSite, SIGNOR, phosphoELM; PMID 12105215, 17081983, 15212693]; Thr248 [BEL-Large-Corpus, HPRD, KEA, PhosphoSite, SIGNOR, phosphoELM; PMID 12105215, 17081983, 15212693]; Ser259 [HPRD, PhosphoSite, phosphoELM]; Thr261 [HPRD, PhosphoSite, phosphoELM]; Thr267 [HPRD, PhosphoSite, phosphoELM]; Thr313 [HPRD, KEA, PhosphoSite, SIGNOR, phosphoELM; PMID 12105215]; Thr354 [HPRD, PhosphoSite, phosphoELM]; Thr426 [PhosphoSite]; Thr432 [HPRD, PhosphoSite, phosphoELM]; Thr434 [HPRD, PhosphoSite, phosphoELM]; Thr436 [PhosphoSite, phosphoELM]
SIRT1: Ser47 [RLIMS-P, SIGNOR, Sparser; PMID 27991597]
SIRT2: Ser331 [PhosphoSite]; Ser368 [HPRD, PhosphoSite, RLIMS-P, SIGNOR, Sparser, phosphoELM; PMID 18332217, 20680393, 26303530, 26407304, 33665162]
SKP2: Ser64 [HPRD, PhosphoSite, REACH, RLIMS-P, SIGNOR, Sparser, phosphoELM; PMID 18239684, 19270694, 22311674, 23226679, 23807222, 25271736, 25788262, 28446188]
SLAIN2: Ser48 [HPRD, PhosphoSite]
SLBP: Thr62 [KEA, SIGNOR, Sparser; PMID 17570479, 18490441, 27773672]
SMAD2: Thr8 [KEA, RLIMS-P, SIGNOR; PMID 17570479, 19201832]; Ser245 [KEA, PhosphoSite; PMID 17570479]; Ser250 [KEA, PhosphoSite; PMID 17570479]; Ser255 [KEA, PhosphoSite; PMID 17570479]
SMAD3: Thr8 [HPRD, KEA, NCI-PID, PhosphoSite, REACH, SIGNOR, dbPTM, phosphoELM; PMID 15241418, 19413330, 20068231, 15520018, 17099224, 19114991]; Thr179 [BEL-Large-Corpus, HPRD, KEA, NCI-PID, PhosphoSite, SIGNOR, Sparser, dbPTM, phosphoELM; PMID 15241418, 10197981, 15520018, 16156666, 15212693, 17099224, 19114991, 19218245]; Ser204 [HPRD, KEA, PhosphoSite, SIGNOR, phosphoELM; PMID 10197981, 15241418, 15520018, 16156666]; Ser208 [HPRD, KEA, PhosphoSite, SIGNOR, phosphoELM; PMID 10197981, 14512875, 15241418, 15520018, 16156666]; Ser213 [BEL-Large-Corpus, HPRD, KEA, NCI-PID, PhosphoSite, SIGNOR, dbPTM, phosphoELM; PMID 15241418, 10197981, 14512875, 15520018, 15212693, 19114991]
SNAI2: Ser54 [PhosphoSite, SIGNOR; PMID 24662826]; Ser104 [PhosphoSite, SIGNOR; PMID 24662826]
SNAPIN: Ser133 [HPRD, PhosphoSite, phosphoELM]
SNRNP70: Ser226 [HPRD, PhosphoSite, phosphoELM]
SNW1: Ser224 [HPRD, KEA, PhosphoSite, phosphoELM; PMID 17570479]; Ser232 [HPRD, PhosphoSite, phosphoELM]; Ser234 [HPRD, PhosphoSite, phosphoELM]
SORBS3: Thr562 [HPRD, PhosphoSite]; Ser563 [HPRD, PhosphoSite]
SOX2: Ser37 [REACH, RLIMS-P, SIGNOR, Sparser; PMID 26139602, 28901500, 32728033]; Ser249 [PhosphoSite]; Ser250 [PhosphoSite]; Ser251 [REACH, SIGNOR, Sparser; PMID 26139602, 28901500, 32728033]
SP1: Ser59 [REACH, SIGNOR, Sparser; PMID 11598016, 19450264, 24382322]
SPAG9: Thr586 [HPRD, PhosphoSite, phosphoELM]
SPDL1: Ser513 [HPRD, PhosphoSite]; Ser515 [PhosphoSite]
SRC: Ser75 [HPRD, PhosphoSite, phosphoELM]
SRRM1: Ser769 [HPRD, PhosphoSite, phosphoELM]; Ser773 [HPRD, PhosphoSite, phosphoELM]
SRSF11: Ser207 [HPRD, PhosphoSite, Sparser, phosphoELM; PMID 33946813]; Ser209 [HPRD, PhosphoSite, phosphoELM]
SRSF9: Ser216 [HPRD, PhosphoSite, phosphoELM]
STMN1: Ser25 [HPRD, PhosphoSite, phosphoELM]; Ser38 [HPRD, PhosphoSite, phosphoELM]
SUDS3: Ser234 [HPRD, PhosphoSite, phosphoELM]; Ser236 [HPRD, PhosphoSite, phosphoELM]; Ser237 [HPRD, PhosphoSite, phosphoELM]; Thr244 [HPRD, PhosphoSite, phosphoELM]
SUPT5H: Ser666 [HPRD, PhosphoSite, phosphoELM]; Thr775 [PhosphoSite]; Thr791 [HPRD, PhosphoSite]
SUPT6H: Thr1523 [HPRD, PhosphoSite, phosphoELM]
SUV39H1: Ser391 [PhosphoSite, REACH, RLIMS-P, Sparser; PMID 24728993]
SYN1: Ser551 [HPRD, KEA, PhosphoSite, phosphoELM; PMID 17570479]
TANC1: Ser1564 [PhosphoSite]
TBCE: Ser495 [HPRD, PhosphoSite, phosphoELM]
TCF3: Ser139 [HPRD, PhosphoSite]; Ser245 [PhosphoSite]
TCOF1: Ser582 [HPRD, PhosphoSite, phosphoELM]; Ser583 [HPRD, PhosphoSite, phosphoELM]; Ser982 [HPRD, PhosphoSite]; Thr983 [HPRD, PhosphoSite, phosphoELM]
TERF2: Ser365 [HPRD, PhosphoSite, Sparser, phosphoELM]
TERF2IP: Ser203 [HPRD, PhosphoSite, phosphoELM]
TFAM: Thr122 [PhosphoSite]; Ser124 [PhosphoSite]
TFCP2: Thr258 [PhosphoSite]; Ser289 [PhosphoSite]; Ser291 [PhosphoSite]; Ser309 [PhosphoSite, REACH, SIGNOR; PMID 19237534, 19556876]
THRAP3: Thr874 [HPRD, PhosphoSite, phosphoELM]
TICRR: Thr969 [PhosphoSite]; Ser1001 [PhosphoSite, REACH, SIGNOR; PMID 25087188, 21646402]
TK1: Ser13 [HPRD, KEA, PhosphoSite, SIGNOR, phosphoELM; PMID 14697231, 9575153, 12435275]
TNKS1BP1: Ser435 [HPRD, PhosphoSite, phosphoELM]; Ser437 [HPRD, PhosphoSite]; Ser691 [HPRD, KEA, PhosphoSite, phosphoELM; PMID 17570479]
TOB2: Ser254 [PhosphoSite, SIGNOR; PMID 32404348]
TOPBP1: Thr848 [HPRD, PhosphoSite, phosphoELM]
TOR1AIP1: Ser143 [HPRD, PhosphoSite, phosphoELM]
TP53: Ser33 [HPRD, PhosphoSite, phosphoELM]; Ser313 [HPRD, KEA, PhosphoSite; PMID 17570479]; Ser314 [HPRD, PhosphoSite]; Ser315 [HPRD, KEA, PhosphoSite, REACH, RLIMS-P, SIGNOR, Sparser, phosphoELM; PMID 10884347, 12064478, 17287340, 19413330, 19664995, 14702041, 16552184, 92065884, 10935507, 11687964, 14640983, 24173284, 7624134]; Ser392 [HPRD, KEA, PhosphoSite, SIGNOR, phosphoELM; PMID 10348343, 10747897, 10884347, 19413330, 1088347, 16083285, 16552184, 9315650]
TP53BP1: Thr1614 [HPRD, PhosphoSite, phosphoELM]; Thr1617 [PhosphoSite]
TP63: Ser477 [SIGNOR; PMID 18769144]; Thr491 [PhosphoSite, SIGNOR; PMID 18769144]; Ser560 [SIGNOR; PMID 18769144]
TP73: Thr86 [HPRD, KEA, PhosphoSite, SIGNOR, phosphoELM; PMID 12676926]
TPR: Ser1676 [HPRD, PhosphoSite, phosphoELM]; Thr1677 [HPRD, PhosphoSite, phosphoELM]; Ser1679 [PhosphoSite]
TPX2: Thr72 [HPRD, PhosphoSite, SIGNOR, phosphoELM; PMID 25688093]
TSPYL2: Ser20 [HPRD, KEA, PhosphoSite, SIGNOR, phosphoELM; PMID 11395479, 18669648, 20068231]; Thr340 [HPRD, KEA, PhosphoSite, SIGNOR; PMID 11395479]
TSR1: Thr490 [PhosphoSite]
TTK: Ser436 [PhosphoSite]; Thr453 [PhosphoSite]; Thr468 [PhosphoSite, REACH, SIGNOR, Sparser, phosphoELM; PMID 19274768, 20861309, 34736484, 17804818]
TUBG1: Ser80 [PhosphoSite]
TUBG2: Ser80 [PhosphoSite]
UBE2A: Ser45 [KEA; PMID 11953320]; Ser90 [HPRD, KEA; PMID 11953320]; Ser120 [HPRD, KEA, PhosphoSite, SIGNOR, phosphoELM; PMID 11953320, 17570479]
UBE2O: Ser836 [HPRD, PhosphoSite]
UBTF: Ser389 [HPRD, KEA, PhosphoSite, REACH, SIGNOR, phosphoELM; PMID 11698641, 24798431]; Ser484 [HPRD, KEA, PhosphoSite, SIGNOR, phosphoELM; PMID 10202152, 17287340, 18452278, 18669648, 19007248, 19413330, 19651622, 19691289, 20068231]
UBXN1: Ser199 [HPRD, PhosphoSite, phosphoELM]; Ser200 [HPRD, PhosphoSite, phosphoELM]; Ser202 [HPRD, PhosphoSite, phosphoELM]
UHRF1: Ser661 [PhosphoSite, REACH; PMID 26727879]; Ser674 [PhosphoSite]; Ser675 [SIGNOR; PMID 26727879]
UNG: Ser12 [HPRD, PhosphoSite, SIGNOR, phosphoELM; PMID 18079698]; Ser14 [SIGNOR; PMID 18079698]; Ser23 [PhosphoSite, SIGNOR; PMID 18079698]; Thr60 [KEA, PhosphoSite, SIGNOR; PMID 17570479, 18079698]; Ser64 [PhosphoSite, SIGNOR; PMID 18079698]
USP37: Ser628 [PhosphoSite, REACH, SIGNOR, Sparser, dbPTM; PMID 21596315, 32512887, 34177595]
VIM: Ser55 [HPRD, PhosphoSite, phosphoELM]; Ser56 [HPRD, PhosphoSite, phosphoELM]
VIPAS39: Ser130 [PhosphoSite]; Thr132 [HPRD, PhosphoSite, phosphoELM]
WEE1: Ser123 [SIGNOR; PMID 16085715]
WRN: Ser426 [PhosphoSite, REACH; PMID 34612580]; Ser1133 [PhosphoSite]
XRCC1: Ser226 [HPRD, PhosphoSite, phosphoELM]; Ser229 [HPRD, PhosphoSite, phosphoELM]
XRCC6: Thr455 [HPRD, PhosphoSite]
ZBTB16: Ser197 [PhosphoSite, SIGNOR; PMID 18246121]; Thr282 [PhosphoSite, SIGNOR; PMID 18246121]
ZC3H11A: Thr321 [HPRD, PhosphoSite, phosphoELM]
ZC3H18: Ser613 [HPRD, PhosphoSite, phosphoELM]; Ser618 [PhosphoSite, phosphoELM]; Ser795 [HPRD, PhosphoSite]; Thr796 [HPRD, PhosphoSite]
ZC3HC1: Ser394 [HPRD, PhosphoSite, phosphoELM]; Ser395 [HPRD, PhosphoSite, SIGNOR, phosphoELM; PMID 17389604]
ZHX1: Thr568 [PhosphoSite]
ZMYM3: Thr826 [HPRD, PhosphoSite]
ZNF609: Thr722 [PhosphoSite]
ZYX: Ser303 [HPRD, PhosphoSite, phosphoELM]; Thr306 [HPRD, PhosphoSite]; Ser308 [HPRD, PhosphoSite, phosphoELM]